Relations of Homo sapiens RPL17P34 in Comparative Toxicogenomics Database, through Pathway Commons

RPL17P34 is affected by chloropicrin [PMID 26352163]; methylparaben [PMID 31745603].